One subsystem of iMM1415, a genome-scale metabolic model of Mus musculus: 5 reactions and 72 genes (part 2 of 2).

(continued) 10476 and Atp5pb and Atp5me and Atp5mc1 and Gm6822 and Atp5pf) or (Gm6822 and Nsf and 10476 and Atp5pb and Atp5mf and Gm10231 and Atp5pf and Atp5me) or (Gm6822 and Nsf and 10476 and Atp5pb and Atp5mf and Atp5pf and Atp5me and Atp5mc1) or (Gm6822 and Nsf and 10476 and Atp5pf and Atp5mf and Atp5mc3 and Atp5me and Atp5pb) or (Gm6822 and Nsf and 10476 and Atp5pb and Atp5pf and Atp5mf and Atp5mc3 and Atp5me) or (Gm6822 and Gm10231 and Nsf and 10476 and Atp5pf and Atp5mf and Atp5me and Atp5pb) or (Gm6822 and Nsf and 10476 and Atp5mf and Atp5pf and Atp5me and Atp5mc3 and Atp5pb) or (Nsf and Atp5mf and Atp5pb and 10476 and Atp5pf and Atp5me and Atp5mc1 and Gm6822) or (Atp5mc3 and Nsf and Atp5pf and 10476 and Atp5pb and Atp5me and Gm6822 and Atp5mf) or (Gm10231 and Nsf and 10476 and Atp5me and Atp5pb and Gm6822 and Atp5mf and Atp5pf) or (Nsf and 10476 and Atp5pb and Atp5me and Gm6822 and Atp5mf and Atp5pf and Atp5mc3) or (Gm6822 and Nsf and Atp5mc1 and Atp5mf and 10476 and Atp5pb and Atp5pf and Atp5me) or (Gm10231 and Nsf and 10476 and Atp5pb and Atp5me and Gm6822 and Atp5mf and Atp5pf) or (Gm6822 and Nsf and Atp5pb and Atp5pf and 10476 and Atp5mf and Atp5me and Atp5mc1) or (Gm6822 and Atp5mc3 and Nsf and 10476 and Atp5pb and Atp5mf and Atp5pf and Atp5me) or (Nsf and Atp5pf and Atp5mf and 10476 and Atp5pb and Atp5me and Gm6822 and Gm10231) or (Nsf and Atp5pf and 10476 and Atp5me and Atp5pb and Gm6822 and Atp5mc3 and Atp5mf) or (Gm6822 and Nsf and 10476 and Atp5mc1 and Atp5pf and Atp5mf and Atp5me and Atp5pb) or (Nsf and Atp5mf and Atp5pb and 10476 and Atp5pf and Atp5me and Atp5mc3 and Gm6822) or (Gm6822 and Nsf and 10476 and Atp5pb and Atp5mf and Atp5pf and Atp5me and Atp5mc3) or (Gm10231 and Nsf and 10476 and Atp5pb and Atp5pf and Atp5me and Gm6822 and Atp5mf) or (Gm6822 and Nsf and Atp5mc1 and 10476 and Atp5mf and Atp5pf and Atp5me and Atp5pb) or (Nsf and Atp5mf and 10476 and Atp5me and Atp5pb and Gm6822 and Gm10231 and Atp5pf) or (Nsf and 10476 and Atp5me and Atp5pb and Gm6822 and Atp5mf and Atp5pf and Atp5mc3) or (Nsf and Atp5pf and Atp5mf and 10476 and Atp5me and Atp5pb and Gm6822 and Atp5mc3) or (Gm6822 and 10476 and Nsf and Atp5pb and Atp5mf and Atp5pf and Atp5mc1 and Atp5me) or (Gm6822 and Nsf and 10476 and Atp5mf and Atp5pb and Atp5pf and Atp5me and Atp5mc1) or (Gm6822 and Nsf and Atp5mc1 and Atp5pb and Atp5mf and 10476 and Atp5pf and Atp5me) or (Gm6822 and Gm10231 and Nsf and 10476 and Atp5pb and Atp5pf and Atp5mf and Atp5me) or (Nsf and Atp5pf and 10476 and Atp5me and Atp5mc3 and Atp5pb and Gm6822 and Atp5mf) or (Nsf and 10476 and Atp5pb and Atp5me and Atp5mc1 and Gm6822 and Atp5mf and Atp5pf) or (Gm10231 and Nsf and Atp5pb and 10476 and Atp5me and Gm6822 and Atp5pf and Atp5mf) or (Nsf and Atp5pf and Atp5mf and 10476 and Atp5me and Atp5pb and Gm6822 and Gm10231) or (Gm10231 and Nsf and 10476 and Atp5pb and Atp5me and Gm6822 and Atp5pf and Atp5mf) or (Gm6822 and Atp5mc3 and Nsf and 10476 and Atp5mf and Atp5pb and Atp5pf and Atp5me) or (Nsf and Atp5pb and 10476 and Atp5pf and Atp5me and Gm6822 and Atp5mc3 and Atp5mf) or (Gm6822 and Nsf and 10476 and Atp5pb and Atp5mf and Atp5pf and Atp5mc3 and Atp5me) or (Gm6822 and Nsf and 10476 and Atp5mf and Atp5pb and Atp5pf and Atp5me and Atp5mc3) or (Nsf and Atp5pf and Atp5pb and 10476 and Atp5me and Gm6822 and Gm10231 and Atp5mf) or (Atp5mc3 and Nsf and 10476 and Atp5me and Atp5pb and Gm6822 and Atp5mf and Atp5pf) or (Gm6822 and Nsf and 10476 and Atp5mc1 and Atp5pb and Atp5mf and Atp5pf and Atp5me) or (Nsf and 10476 and Atp5pf and Atp5me and Atp5pb and Gm6822 and Gm10231 and Atp5mf) or (Gm6822 and Nsf and 10476 and Atp5mf and Atp5pb and Gm10231 and Atp5pf and Atp5me) or (Atp5mc3 and Nsf and Atp5pb and 10476 and Atp5me and Gm6822 and Atp5pf and Atp5mf) or (Atp5mc3 and Nsf and 10476 and Atp5me and Atp5pb and Gm6822 and Atp5mf and Atp5pf) or (Gm6822 and Nsf and 10476 and Atp5mf and Gm10231 and Atp5pf and Atp5me and Atp5pb) or (Nsf and Atp5mf and 10476 and Atp5me and Atp5mc1 and Atp5pb and Gm6822 and Atp5pf) or (Gm6822 and Nsf and 10476 and Atp5mc1 and Atp5mf and Atp5pf and Atp5me and Atp5pb) or (Gm6822 and Nsf and 10476 and Atp5pf and Atp5mf and Atp5me and Atp5mc1 and Atp5pb) or (Gm10231 and Nsf and 10476 and Atp5me and Atp5pb and Gm6822 and Atp5mf and Atp5pf) or (Nsf and 10476 and Atp5me and Atp5mc3 and Atp5pb and Gm6822 and Atp5mf and Atp5pf) or (Gm6822 and Nsf and 10476 and Atp5mf and Atp5pf and Atp5me and Atp5mc3 and Atp5pb) or (Gm6822 and Nsf and 10476 and Gm10231 and Atp5pb and Atp5mf and Atp5pf and Atp5me) or (Gm6822 and Nsf and 10476 and Atp5mf and Atp5pb and Atp5pf and Atp5mc3 and Atp5me) or (Gm6822 and Nsf and 10476 and Atp5pb and Atp5mf and Atp5mc3 and Atp5pf and Atp5me) or (Gm6822 and Gm10231 and Nsf and 10476 and Atp5mf and Atp5pf and Atp5me and Atp5pb) or (Atp5mc3 and Nsf and Atp5mf and Atp5pb and 10476 and Atp5me and Gm6822 and Atp5pf) or (Nsf and 10476 and Atp5pb and Atp5me and Atp5mc3 and Gm6822 and Atp5mf and Atp5pf) or (Gm6822 and Gm10231 and Nsf and 10476 and Atp5mf and Atp5pf and Atp5me and Atp5pb) or (Gm6822 and Nsf and 10476 and Atp5mc1 and Atp5pf and Atp5pb and Atp5mf and Atp5me) or (Nsf and Atp5mf and Atp5pb and 10476 and Atp5me and Gm6822 and Atp5pf and Atp5mc3) or (Gm6822 and Nsf and 10476 and Atp5mf and Atp5pb and Atp5pf and Atp5mc3 and Atp5me) or (Gm6822 and Nsf and 10476 and Atp5pb and Atp5pf and Atp5mf and Atp5me and Atp5mc1) or (Gm6822 and Nsf and 10476 and Atp5mc1 and Atp5mf and Atp5pb and Atp5pf and Atp5me) or (Gm6822 and Nsf and Atp5mc1 and Atp5mf and 10476 and Atp5pb and Atp5pf and Atp5me) or (Nsf and Atp5pb and 10476 and Atp5me and Gm6822 and Atp5mf and Atp5mc3 and Atp5pf) or (Nsf and Atp5pb and 10476 and Atp5me and Gm6822 and Gm10231 and Atp5mf and Atp5pf) or (Gm6822 and Nsf and 10476 and Atp5mf and Gm10231 and Atp5pf and Atp5me and Atp5pb) or (Gm6822 and Nsf and 10476 and Atp5mc1 and Atp5pf and Atp5pb and Atp5mf and Atp5me) or (Gm6822 and Nsf and 10476 and Atp5mf and Atp5pb and Atp5pf and Atp5me and Atp5mc3) or (Nsf and 10476 and Atp5pb and Atp5me and Gm6822 and Gm10231 and Atp5mf and Atp5pf) or (Nsf and 10476 and Atp5pb and Atp5me and Atp5mc3 and Gm6822 and Atp5mf and Atp5pf) or (Nsf and 10476 and Atp5pb and Atp5me and Atp5mc3 and Gm6822 and Atp5mf and Atp5pf) or (Nsf and Atp5pf and 10476 and Atp5pb and Atp5me and Gm6822 and Gm10231 and Atp5mf) or (Gm6822 and Atp5mc3 and Nsf and 10476 and Atp5mf and Atp5pb and Atp5pf and Atp5me) or (Gm6822 and Gm10231 and Nsf and 10476 and Atp5mf and Atp5pf and Atp5me and Atp5pb) or (Nsf and 10476 and Atp5pf and Atp5me and Atp5pb and Gm6822 and Atp5mc3 and Atp5mf) or (Gm6822 and Nsf and 10476 and Atp5mf and Atp5pb and Atp5pf and Atp5me and Atp5mc1) or (Gm6822 and Gm10231 and Nsf and 10476 and Atp5pf and Atp5pb and Atp5mf and Atp5me) or (Gm10231 and Nsf and Atp5pb and 10476 and Atp5me and Gm6822 and Atp5mf and Atp5pf) or (Nsf and Atp5pb and 10476 and Atp5me and Gm6822 and Atp5mf and Atp5mc3 and Atp5pf) or (Nsf and 10476 and Atp5me and Atp5pb and Gm6822 and Atp5mf and Atp5mc3 and Atp5pf) or (Gm6822 and Gm10231 and Nsf and 10476 and Atp5pb and Atp5mf and Atp5pf and Atp5me) or (Gm6822 and Nsf and Atp5mc1 and 10476 and Atp5pf and Atp5mf and Atp5me and Atp5pb) or (Nsf and Atp5pb and 10476 and Atp5me and Atp5mc3 and Gm6822 and Atp5mf and Atp5pf) or (Nsf and 10476 and Atp5me and Atp5pb and Gm6822 and Gm10231 and Atp5pf and Atp5mf) or (Gm6822 and Nsf and 10476 and Atp5mc1 and Atp5pf and Atp5mf and Atp5me and Atp5pb) or (Atp5mc3 and Nsf and Atp5mf and 10476 and Atp5pb and Atp5me and Gm6822 and Atp5pf) or (Nsf and Atp5mf and 10476 and Atp5me and Atp5pb and Gm6822 and Gm10231 and Atp5pf) or (Gm6822 and Nsf and 10476 and Atp5mf and Atp5pf and Atp5mc3 and Atp5me and Atp5pb) or (Atp5mc3 and Nsf and 10476 and Atp5pb and Atp5me and Gm6822 and Atp5mf and Atp5pf) or (Nsf and Atp5mf and Atp5pb and 10476 and Atp5me and Atp5mc1 and Gm6822 and Atp5pf) or (Nsf and Atp5mf and Atp5pb and 10476 and Atp5me and Gm6822 and Gm10231 and Atp5pf) or (Atp5mc3 and Nsf and 10476 and Atp5me and Atp5pb and Gm6822 and Atp5pf and Atp5mf) or (Gm10231 and Nsf and 10476 and Atp5me and Atp5pb and Gm6822 and Atp5mf and Atp5pf) or (Gm6822 and Nsf and 10476 and Atp5mc1 and Atp5pf and Atp5mf and Atp5pb and Atp5me) or (Gm6822 and Nsf and 10476 and Atp5mc1 and Atp5pb and Atp5pf and Atp5mf and Atp5me) or (Nsf and Atp5pb and 10476 and Atp5me and Atp5mc1 and Gm6822 and Atp5mf and Atp5pf) or (Gm6822 and Nsf and 10476 and Atp5pf and Atp5mf and Atp5mc3 and Atp5me and Atp5pb) or (Gm6822 and Nsf and 10476 and Atp5pb and Atp5pf and Atp5mf and Atp5mc3 and Atp5me) or (Gm6822 and Nsf and 10476 and Atp5pb and Atp5pf and Atp5mf and Atp5mc3 and Atp5me) or (Gm6822 and Nsf and 10476 and Atp5mc1 and Atp5pf and Atp5mf and Atp5me and Atp5pb) or (Gm6822 and Nsf and 10476 and Atp5mf and Atp5pb and Atp5pf and Atp5me and Atp5mc1) or (Gm6822 and Nsf and 10476 and Atp5mf and Atp5pb and Atp5pf and Atp5me and Atp5mc1) or (Nsf and Atp5pb and 10476 and Atp5pf and Atp5me and Atp5mc3 and Gm6822 and Atp5mf) or (Gm6822 and Gm10231 and Nsf and 10476 and Atp5pb and Atp5mf and Atp5pf and Atp5me) or (Gm6822 and Nsf and 10476 and Gm10231 and Atp5pb and Atp5pf and Atp5mf and Atp5me) or (Gm6822 and Atp5mc3 and Nsf and 10476 and Atp5pb and Atp5pf and Atp5mf and Atp5me) or (Gm6822 and Gm10231 and Nsf and 10476 and Atp5mf and Atp5pb and Atp5pf and Atp5me) or (Gm6822 and Nsf and 10476 and Atp5pf and Gm10231 and Atp5mf and Atp5me and Atp5pb) or (Gm6822 and Nsf and 10476 and Atp5pb and Atp5pf and Atp5mf and Atp5mc3 and Atp5me) or (Nsf and Atp5mf and 10476 and Atp5me and Atp5mc3 and Atp5pb and Gm6822 and Atp5pf) or (Gm6822 and Nsf and Atp5mc1 and Atp5pf and Atp5pb and Atp5mf and 10476 and Atp5me) or (Gm6822 and Atp5mc3 and Nsf and 10476 and Atp5pf and Atp5mf and Atp5pb and Atp5me) or (Nsf and Atp5pf and 10476 and Atp5pb and Atp5me and Gm6822 and Atp5mc3 and Atp5mf) or (Gm6822 and Nsf and 10476 and Atp5mc1 and Atp5pf and Atp5mf and Atp5pb and Atp5me) or (Gm6822 and Gm10231 and Nsf and 10476 and Atp5pb and Atp5pf and Atp5mf and Atp5me) or (Gm6822 and Nsf and Atp5mc1 and Atp5pb and Atp5mf and 10476 and Atp5pf and Atp5me) or (Gm6822 and Nsf and Atp5mc1 and Atp5mf and 10476 and Atp5pb and Atp5pf and Atp5me) or (Gm6822 and Nsf and 10476 and Atp5pb and Atp5pf and Atp5mf and Atp5me and Atp5mc1) or (Gm6822 and Nsf and 10476 and Atp5mc1 and Atp5pf and Atp5mf and Atp5pb and Atp5me) or (Nsf and Atp5pb and 10476 and Atp5me and Atp5mc3 and Gm6822 and Atp5mf and Atp5pf) or (Gm6822 and Nsf and 10476 and Atp5mc1 and Atp5pb and Atp5pf and Atp5mf and Atp5me) or (Nsf and Atp5mf and 10476 and Atp5pb and Atp5me and Atp5mc3 and Gm6822 and Atp5pf) or (Gm6822 and Gm10231 and Nsf and 10476 and Atp5mf and Atp5pb and Atp5pf and Atp5me) or (Nsf and Atp5pf and Atp5pb and 10476 and Atp5me and Gm6822 and Atp5mc3 and Atp5mf) or (Gm10231 and Nsf and Atp5pb and 10476 and Atp5me and Gm6822 and Atp5mf and Atp5pf) or (Gm6822 and Nsf and 10476 and Atp5mf and Atp5pf and Atp5me and Atp5mc1 and Atp5pb) or (Nsf and Atp5pf and 10476 and Atp5me and Atp5mc1 and Atp5pb and Gm6822 and Atp5mf) or (Gm6822 and Nsf and 10476 and Atp5mc1 and Atp5pb and Atp5mf and Atp5pf and Atp5me) or (Gm6822 and Gm10231 and Nsf and 10476 and Atp5pf and Atp5mf and Atp5me and Atp5pb) or (Nsf and Atp5pb and 10476 and Atp5me and Gm6822 and Gm10231 and Atp5mf and Atp5pf) or (Gm6822 and Nsf and 10476 and Atp5mf and Atp5pb and Atp5pf and Atp5me and Atp5mc3) or (Atp5mc3 and Nsf and Atp5pf and 10476 and Atp5me and Atp5pb and Gm6822 and Atp5mf) or (Atp5mc3 and Nsf and Atp5pf and Atp5pb and 10476 and Atp5me and Gm6822 and Atp5mf) or (Gm6822 and Nsf and 10476 and Atp5pb and Atp5pf and Atp5mf and Atp5me and Atp5mc1) or (Gm6822 and Nsf and 10476 and Atp5pb and Atp5mf and Atp5mc3 and Atp5pf and Atp5me) or (Gm6822 and Nsf and Atp5mc1 and Atp5mf and Atp5pb and 10476 and Atp5pf and Atp5me) or (Gm6822 and Nsf and Atp5mc1 and Atp5mf and 10476 and Atp5pb and Atp5pf and Atp5me) or (Gm6822 and Nsf and 10476 and Atp5pf and Atp5mf and Gm10231 and Atp5me and Atp5pb) or (Gm6822 and Nsf and 10476 and Atp5mf and Gm10231 and Atp5pb and Atp5pf and Atp5me) or (Nsf and 10476 and Atp5pb and Atp5me and Gm6822 and Gm10231 and Atp5mf and Atp5pf) or (Atp5mc3 and Nsf and 10476 and Atp5me and Atp5pb and Gm6822 and Atp5mf and Atp5pf) or (Atp5mc3 and Nsf and Atp5pb and 10476 and Atp5pf and Atp5me and Gm6822 and Atp5mf) or (Nsf and Atp5pf and 10476 and Atp5me and Atp5pb and Gm6822 and Atp5mf and Atp5mc3) or (Gm6822 and Nsf and 10476 and Atp5pb and Atp5mf and Atp5pf and Atp5mc3 and Atp5me) or (Atp5mc3 and Nsf and 10476 and Atp5pb and Atp5me and Gm6822 and Atp5mf and Atp5pf) or (Gm6822 and Nsf and 10476 and Atp5mf and Atp5pf and Atp5me and Atp5mc1 and Atp5pb) or (Gm10231 and Nsf and Atp5mf and 10476 and Atp5me and Atp5pb and Gm6822 and Atp5pf) or (Nsf and 10476 and Atp5me and Atp5mc3 and Atp5pb and Gm6822 and Atp5mf and Atp5pf) or (Gm6822 and Nsf and 10476 and Atp5mc1 and Atp5pb and Atp5pf and Atp5mf and Atp5me) or (Gm6822 and Nsf and 10476 and Atp5pf and Atp5mf and Atp5me and Atp5mc3 and Atp5pb) or (Nsf and Atp5mf and 10476 and Atp5pf and Atp5me and Atp5mc3 and Atp5pb and Gm6822) or (Nsf and Atp5pf and 10476 and Atp5pb and Atp5me and Atp5mc3 and Gm6822 and Atp5mf) or (Nsf and 10476 and Atp5me and Atp5mc3 and Atp5pb and Gm6822 and Atp5pf and Atp5mf) or (Gm6822 and Nsf and 10476 and Atp5mf and Atp5pb and Atp5pf and Atp5me and Atp5mc3) or (Nsf and 10476 and Atp5me and Atp5pb and Gm6822 and Gm10231 and Atp5mf and Atp5pf) or (Gm6822 and Nsf and 10476 and Atp5mf and Atp5pf and Atp5me and Atp5mc1 and Atp5pb) or (Nsf and 10476 and Atp5pb and Atp5me and Gm6822 and Gm10231 and Atp5mf and Atp5pf) or (Gm6822 and Atp5mc3 and Nsf and 10476 and Atp5pb and Atp5mf and Atp5pf and Atp5me) or (Gm6822 and Nsf and 10476 and Atp5pf and Atp5pb and Atp5mf and Atp5me and Atp5mc1) or (Atp5mc3 and Nsf and 10476 and Atp5pb and Atp5me and Gm6822 and Atp5pf and Atp5mf) or (Gm6822 and Atp5mc3 and Nsf and 10476 and Atp5mf and Atp5pb and Atp5pf and Atp5me) or (Gm6822 and Nsf and 10476 and Gm10231 and Atp5pf and Atp5mf and Atp5me and Atp5pb) or (Gm6822 and Nsf and 10476 and Atp5mc1 and Atp5mf and Atp5pf and Atp5me and Atp5pb) or (Nsf and Atp5pf and Atp5pb and 10476 and Atp5me and Atp5mc3 and Gm6822 and Atp5mf) or (Atp5mc3 and Nsf and Atp5pf and Atp5mf and 10476 and Atp5pb and Atp5me and Gm6822) or (Gm6822 and Nsf and 10476 and Atp5pf and Atp5pb and Atp5mf and Atp5mc3 and Atp5me) or (Gm10231 and Nsf and Atp5pf and Atp5pb and 10476 and Atp5me and Gm6822 and Atp5mf) or (Gm6822 and Gm10231 and Nsf and 10476 and Atp5pb and Atp5mf and Atp5pf and Atp5me) or (Nsf and Atp5pf and 10476 and Atp5pb and Atp5me and Atp5mc3 and Gm6822 and Atp5mf) or (Gm6822 and Nsf and 10476 and Atp5mf and Atp5pb and Atp5pf and Atp5me and Atp5mc3) or (Nsf and Atp5pf and 10476 and Atp5me and Atp5mc1 and Atp5pb and Gm6822 and Atp5mf) or (Gm6822 and Atp5mc3 and Nsf and 10476 and Atp5pf and Atp5pb and Atp5mf and Atp5me) or (Gm6822 and Nsf and 10476 and Gm10231 and Atp5pb and Atp5pf and Atp5mf and Atp5me) or (Gm6822 and Nsf and 10476 and Atp5mf and Atp5pf and Atp5me and Atp5mc3 and Atp5pb) or (Gm6822 and Nsf and 10476 and Atp5mc1 and Atp5mf and Atp5pf and Atp5me and Atp5pb) or (Gm6822 and Gm10231 and Nsf and 10476 and Atp5pf and Atp5mf and Atp5me and Atp5pb) or (Nsf and 10476 and Atp5pb and Atp5me and Atp5mc1 and Gm6822 and Atp5mf and Atp5pf) or (Nsf and Atp5pf and 10476 and Atp5me and Atp5pb and Gm6822 and Gm10231 and Atp5mf) or (Gm6822 and Nsf and 10476 and Atp5pb and Atp5mf and Gm10231 and Atp5pf and Atp5me) or (Gm6822 and Gm10231 and Nsf and 10476 and Atp5mf and Atp5pb and Atp5pf and Atp5me) or (Gm6822 and Nsf and 10476 and Atp5pb and Atp5mf and Atp5pf and Atp5mc3 and Atp5me) or (Atp5mc3 and Nsf and Atp5pf and Atp5mf and 10476 and Atp5me and Atp5pb and Gm6822) or (Gm6822 and Nsf and 10476 and Atp5mc1 and Atp5pb and Atp5pf and Atp5mf and Atp5me) or (Gm6822 and Nsf and 10476 and Atp5pb and Atp5mf and Atp5pf and Atp5me and Atp5mc1) or (Nsf and Atp5pb and Atp5me and Atp5mc3 and Gm6822 and 10476 and Atp5mf and Atp5pf) or (Gm6822 and Nsf and 10476 and Atp5mf and Atp5pb and Gm10231 and Atp5pf and Atp5me) or (Gm10231 and Nsf and Atp5mf and 10476 and Atp5pb and Atp5me and Gm6822 and Atp5pf) or (Nsf and 10476 and Atp5me and Atp5pb and Gm6822 and Gm10231 and Atp5mf and Atp5pf) or (Gm6822 and Gm10231 and Nsf and 10476 and Atp5mf and Atp5pf and Atp5me and Atp5pb) or (Gm6822 and Nsf and 10476 and Atp5pb and Atp5mf and Atp5pf and Atp5me and Atp5mc3) or (Nsf and 10476 and Atp5me and Atp5pb and Gm6822 and Atp5mc3 and Atp5mf and Atp5pf) or (Nsf and Atp5mf and 10476 and Atp5me and Atp5mc3 and Atp5pb and Gm6822 and Atp5pf) or (Gm6822 and Nsf and 10476 and Atp5mf and Gm10231 and Atp5pf and Atp5me and Atp5pb) or (Nsf and 10476 and Atp5pf and Atp5me and Atp5mc1 and Atp5pb and Gm6822 and Atp5mf) or (Gm6822 and Atp5mc3 and Nsf and 10476 and Atp5mf and Atp5pb and Atp5pf and Atp5me) or (Gm6822 and Gm10231 and Nsf and 10476 and Atp5pf and Atp5pb and Atp5mf and Atp5me) or (Nsf and Atp5pf and Atp5pb and 10476 and Atp5me and Gm6822 and Gm10231 and Atp5mf) or (Gm6822 and Nsf and 10476 and Atp5pf and Atp5pb and Atp5mf and Atp5me and Atp5mc3) or (Gm6822 and Atp5mc3 and Nsf and 10476 and Atp5pb and Atp5pf and Atp5mf and Atp5me) or (Gm6822 and Atp5mc3 and Nsf and 10476 and Atp5pf and Atp5mf and Atp5pb and Atp5me) or (Gm10231 and Nsf and 10476 and Atp5pf and Atp5me and Atp5pb and Gm6822 and Atp5mf) or (Gm6822 and Nsf and 10476 and Atp5pb and Atp5mf and Atp5mc3 and Atp5pf and Atp5me) or (Gm6822 and Gm10231 and Nsf and 10476 and Atp5pf and Atp5pb and Atp5mf and Atp5me) or (Nsf and Atp5pf and 10476 and Atp5me and Atp5mc3 and Atp5pb and Gm6822 and Atp5mf) or (Gm6822 and Atp5mc3 and Nsf and Atp5mf and 10476 and Atp5pb and Atp5pf and Atp5me) or (Nsf and Atp5pf and 10476 and Atp5pb and Atp5me and Gm6822 and Gm10231 and Atp5mf) or (Gm6822 and Nsf and 10476 and Atp5pb and Atp5pf and Atp5mf and Atp5me and Atp5mc3) or (Gm6822 and Nsf and 10476 and Atp5mf and Atp5mc3 and Atp5pf and Atp5me and Atp5pb) or (Gm6822 and Nsf and Atp5mc1 and Atp5mf and 10476 and Atp5pf and Atp5me and Atp5pb) or (Gm6822 and Nsf and Atp5mc1 and Atp5pb and 10476 and Atp5pf and Atp5mf and Atp5me) or (Gm6822 and Atp5mc3 and Nsf and 10476 and Atp5pb and Atp5mf and Atp5pf and Atp5me) or (Gm10231 and Nsf and 10476 and Atp5pb and Atp5me and Gm6822 and Atp5mf and Atp5pf) or (Gm10231 and Nsf and 10476 and Atp5pb and Atp5me and Gm6822 and Atp5mf and Atp5pf) or (Gm10231 and Nsf and Atp5pf and Atp5pb and 10476 and Atp5me and Gm6822 and Atp5mf) or (Gm6822 and Nsf and Atp5mc1 and Atp5pf and Atp5pb and 10476 and Atp5mf and Atp5me) or (Nsf and 10476 and Atp5pb and Atp5me and Gm6822 and Atp5mc3 and Atp5mf and Atp5pf) or (Gm6822 and Nsf and 10476 and Atp5pf and Atp5pb and Gm10231 and Atp5mf and Atp5me) or (Gm6822 and Nsf and 10476 and Atp5pf and Atp5pb and Atp5mf and Atp5mc3 and Atp5me) or (Gm6822 and Atp5mc3 and Nsf and 10476 and Atp5pf and Atp5mf and Atp5me and Atp5pb) or (Nsf and Atp5pb and 10476 and Atp5me and Atp5mc1 and Gm6822 and Atp5mf and Atp5pf) or (Nsf and Atp5pb and 10476 and Atp5me and Atp5mc1 and Gm6822 and Atp5mf and Atp5pf) or (Atp5mc3 and Nsf and Atp5pb and 10476 and Atp5pf and Atp5me and Gm6822 and Atp5mf) or (Gm6822 and Nsf and Atp5mc1 and Atp5mf and 10476 and Atp5pf and Atp5me and Atp5pb) or (Gm6822 and Nsf and Atp5mc1 and Atp5pb and Atp5mf and 10476 and Atp5pf and Atp5me) or (Nsf and 10476 and Atp5pb and Atp5pf and Atp5me and Atp5mc1 and Gm6822 and Atp5mf) or (Gm6822 and Atp5mc3 and Nsf and 10476 and Atp5mf and Atp5pf and Atp5me and Atp5pb) or (Atp5mc3 and Nsf and Atp5mf and 10476 and Atp5pb and Atp5pf and Atp5me and Gm6822) or (Gm6822 and Gm10231 and Nsf and 10476 and Atp5mf and Atp5pb and Atp5pf and Atp5me) or (Nsf and Atp5pb and 10476 and Atp5me and Gm6822 and Atp5mf and Atp5pf and Atp5mc3) or (Gm6822 and Atp5mc3 and Nsf and 10476 and Atp5mf and Atp5pf and Atp5me and Atp5pb) or (Gm10231 and Nsf and 10476 and Atp5me and Atp5pb and Gm6822 and Atp5mf and Atp5pf) or (Gm6822 and Nsf and 10476 and Atp5mf and Atp5pf and Atp5me and Atp5mc3 and Atp5pb) or (Nsf and Atp5pb and 10476 and Atp5pf and Atp5me and Atp5mc3 and Gm6822 and Atp5mf) or (Gm6822 and Nsf and 10476 and Atp5mf and Atp5pb and Atp5pf and Atp5me and Atp5mc3) or (Gm6822 and Nsf and 10476 and Atp5mc1 and Atp5mf and Atp5pf and Atp5me and Atp5pb) or (Nsf and 10476 and Atp5pb and Atp5pf and Atp5me and Atp5mc3 and Gm6822 and Atp5mf) or (Gm6822 and Nsf and 10476 and Atp5mf and Gm10231 and Atp5pb and Atp5pf and Atp5me) or (Gm6822 and Nsf and 10476 and Atp5pf and Atp5mf and Atp5mc3 and Atp5me and Atp5pb) or (Gm6822 and Nsf and 10476 and Atp5pf and Atp5mf and Atp5me and Atp5mc1 and Atp5pb) or (Gm6822 and Nsf and 10476 and Atp5pb and Atp5mf and Atp5pf and Atp5me and Atp5mc3) or (Gm6822 and Nsf and 10476 and Atp5mc1 and Atp5pb and Atp5mf and Atp5pf and Atp5me) or (Gm6822 and Atp5mc3 and Nsf and 10476 and Atp5pb and Atp5mf and Atp5pf and Atp5me) or (Gm6822 and Nsf and 10476 and Atp5pf and Atp5mf and Atp5me and Atp5mc1 and Atp5pb) or (Nsf and 10476 and Atp5me and Atp5mc1 and Atp5pb and Gm6822 and Atp5mf and Atp5pf) or (Nsf and Atp5pb and 10476 and Atp5me and Atp5mc3 and Gm6822 and Atp5mf and Atp5pf) or (Atp5mc1 and Nsf and Atp5pb and Atp5pf and Atp5mf and 10476 and Atp5me and Gm6822) or (Nsf and 10476 and Atp5pb and Atp5me and Atp5mc3 and Gm6822 and Atp5mf and Atp5pf) or (Nsf and Atp5pb and 10476 and Atp5me and Atp5mc1 and Gm6822 and Atp5mf and Atp5pf) or (Nsf and 10476 and Atp5me and Atp5mc3 and Atp5pb and Gm6822 and Atp5mf and Atp5pf) or (Gm6822 and Nsf and 10476 and Atp5pf and Atp5pb and Atp5mf and Gm10231 and Atp5me) or (Gm6822 and Nsf and 10476 and Atp5mf and Atp5pf and Atp5me and Atp5mc3 and Atp5pb) or (Gm6822 and Nsf and 10476 and Atp5mc1 and Atp5pb and Atp5pf and Atp5mf and Atp5me) or (Gm10231 and Nsf and Atp5pf and 10476 and Atp5me and Atp5pb and Gm6822 and Atp5mf) or (Nsf and Atp5mf and 10476 and Atp5pb and Atp5me and Atp5mc1 and Gm6822 and Atp5pf) or (Gm6822 and Nsf and 10476 and Atp5mf and Gm10231 and Atp5pb and Atp5pf and Atp5me) or (Gm6822 and Nsf and 10476 and Atp5pb and Atp5pf and Atp5mf and Atp5me and Atp5mc3) or (Nsf and 10476 and Atp5pb and Atp5me and Atp5mc1 and Gm6822 and Atp5mf and Atp5pf) or (Nsf and Atp5pf and Atp5mf and 10476 and Atp5pb and Atp5me and Atp5mc1 and Gm6822) or (Atp5mc3 and Nsf and Atp5pb and 10476 and Atp5me and Gm6822 and Atp5mf and Atp5pf) or (Nsf and Atp5pb and 10476 and Atp5me and Atp5mc3 and Gm6822 and Atp5mf and Atp5pf) or (Gm6822 and Gm10231 and Nsf and 10476 and Atp5mf and Atp5pb and Atp5pf and Atp5me) or (Atp5mc3 and Nsf and 10476 and Atp5me and Atp5pb and Gm6822 and Atp5mf and Atp5pf) or (Gm6822 and Gm10231 and Nsf and 10476 and Atp5mf and Atp5pf and Atp5me and Atp5pb) or (Gm6822 and Nsf and 10476 and Atp5pb and Atp5mf and Atp5pf and Atp5me and Atp5mc1) or (Gm6822 and Nsf and Atp5mc1 and 10476 and Atp5pb and Atp5mf and Atp5pf and Atp5me) or (Nsf and Atp5mf and 10476 and Atp5me and Atp5mc1 and Atp5pb and Gm6822 and Atp5pf) or (Gm6822 and Nsf and Atp5mc1 and Atp5pf and Atp5mf and 10476 and Atp5pb and Atp5me) or (Nsf and Atp5mf and 10476 and Atp5pb and Atp5pf and Atp5me and Gm6822 and Atp5mc3) or (Nsf and 10476 and Atp5pf and Atp5me and Atp5mc3 and Atp5pb and Gm6822 and Atp5mf) or (Gm6822 and Nsf and 10476 and Atp5pb and Gm10231 and Atp5pf and Atp5mf and Atp5me) or (Atp5mc3 and Nsf and 10476 and Atp5me and Atp5pb and Gm6822 and Atp5mf and Atp5pf) or (Gm6822 and Gm10231 and Nsf and 10476 and Atp5mf and Atp5pf and Atp5me and Atp5pb) or (Gm6822 and Gm10231 and Nsf and 10476 and Atp5pb and Atp5mf and Atp5pf and Atp5me) or (Gm6822 and Nsf and 10476 and Atp5mf and Atp5pf and Atp5me and Atp5mc1 and Atp5pb) or (Gm6822 and Nsf and 10476 and Atp5pf and Atp5pb and Atp5mf and Atp5me and Atp5mc3) or (Gm6822 and Nsf and 10476 and Atp5mc1 and Atp5mf and Atp5pb and Atp5pf and Atp5me) or (Nsf and Atp5pf and 10476 and Atp5pb and Atp5me and Atp5mc1 and Gm6822 and Atp5mf) or (Gm6822 and Nsf and 10476 and Atp5pf and Atp5mf and Atp5mc3 and Atp5me and Atp5pb) or (Gm6822 and Atp5mc3 and Nsf and 10476 and Atp5mf and Atp5pf and Atp5me and Atp5pb) or (Nsf and Atp5pb and 10476 and Atp5me and Gm6822 and Gm10231 and Atp5pf and Atp5mf) or (Gm10231 and Nsf and Atp5pf and 10476 and Atp5pb and Atp5me and Gm6822 and Atp5mf) or (Gm6822 and Gm10231 and Nsf and 10476 and Atp5mf and Atp5pb and Atp5pf and Atp5me) or (Nsf and Atp5pb and Atp5pf and Atp5me and Gm6822 and 10476 and Atp5mf and Atp5mc3) or (Gm6822 and Nsf and 10476 and Atp5mc1 and Atp5mf and Atp5pf and Atp5me and Atp5pb) or (Gm6822 and Nsf and 10476 and Atp5mc1 and Atp5mf and Atp5pb and Atp5pf and Atp5me) or (Gm6822 and Nsf and 10476 and Atp5mf and Gm10231 and Atp5pf and Atp5me and Atp5pb) or (Gm6822 and Atp5mc3 and Nsf and 10476 and Atp5mf and Atp5pb and Atp5pf and Atp5me) or (Gm6822 and Nsf and 10476 and Atp5pf and Atp5mf and Atp5pb and Gm10231 and Atp5me) or (Gm6822 and Nsf and 10476 and Atp5mf and Atp5pf and Atp5me and Atp5mc3 and Atp5pb) or (Gm6822 and Nsf and Atp5mc1 and Atp5mf and 10476 and Atp5pf and Atp5me and Atp5pb) or (Nsf and 10476 and Atp5me and Atp5mc1 and Atp5pb and Gm6822 and Atp5pf and Atp5mf) or (Gm6822 and Nsf and 10476 and Atp5mf and Atp5pb and Atp5pf and Atp5me and Atp5mc1) or (Atp5mc3 and Nsf and Atp5mf and Atp5pb and 10476 and Atp5me and Gm6822 and Atp5pf) or (Gm6822 and Nsf and 10476 and Atp5mf and Atp5pf and Atp5mc3 and Atp5me and Atp5pb) or (Gm6822 and Nsf and 10476 and Atp5mf and Atp5pb and Atp5pf and Atp5me and Atp5mc3) or (Gm6822 and Gm10231 and Nsf and 10476 and Atp5mf and Atp5pf and Atp5me and Atp5pb) or (Gm6822 and Nsf and 10476 and Atp5mf and Gm10231 and Atp5pf and Atp5me and Atp5pb) or (Gm10231 and Nsf and Atp5pb and 10476 and Atp5pf and Atp5me and Gm6822 and Atp5mf))

3. NADH dehydrogenase, mitochondrial
   5 H+ [mitochondria] + NADH [mitochondria] + Ubiquinone-10 [mitochondria] -> 4 H+ [cytosol] + NAD+ [mitochondria] + Ubiquinol-10 [mitochondria]
   Genes: (Ndufb9 and Ndufs2 and Ndufs1 and Ndufa12 and Ndufa6 and Ndufb3 and 4710 and Ndufs6 and Ndufa3 and Ndufc2 and Ndufa1 and Ndufs7 and Ndufs8 and Ndufc1 and Ndufv3 and Ndufa10 and Ndufs5 and Ndufb10 and mt-Nd3 and Ndufs3 and Tusc3 and 4541 and mt-Nd4l and Ndufb6 and 4707 and Ndufa7 and Ndufv1 and Ndufa5 and mt-Nd4 and Coxfa4 and Ndufa13 and Ndufb8 and Ndufa9 and Ndufb5 and Ndufa11 and Ndufs4 and Ndufb7 and mt-Nd2 and Ndufa2 and Ndufa8 and Ndufb2 and Gm4459 and mt-Nd1 and mt-Nd5 and Ndufv2) or (Ndufb9 and Ndufs2 and Ndufs1 and Ndufa6 and Ndufa12 and Ndufb3 and 4710 and Ndufs6 and Ndufc2 and Ndufa3 and Ndufa1 and Ndufs7 and Ndufs8 and Ndufb6 and Ndufc1 and Ndufa10 and Ndufs5 and Ndufb10 and mt-Nd3 and Tusc3 and Ndufs3 and 4541 and mt-Nd4l and 4707 and Ndufa7 and Ndufv1 and Ndufa5 and mt-Nd4 and Coxfa4 and Ndufa13 and Ndufb8 and Ndufa9 and Ndufa11 and Ndufb5 and Ndufs4 and Ndufb7 and mt-Nd2 and Ndufa2 and Ndufa8 and Ndufb2 and Gm4459 and mt-Nd1 and Ndufv3 and Ndufv2 and mt-Nd5) or (Ndufb9 and Ndufs2 and Ndufs1 and Ndufa6 and Ndufa12 and Ndufb3 and 4710 and Ndufs6 and Ndufc2 and Ndufa3 and Ndufa1 and Ndufs7 and Ndufs8 and Tusc3 and Ndufc1 and Ndufa10 and Ndufs5 and mt-Nd3 and Ndufb10 and Ndufs3 and 4541 and Ndufb6 and mt-Nd4l and 4707 and Ndufa7 and Ndufv1 and Ndufa5 and mt-Nd4 and Coxfa4 and Ndufa13 and Ndufb8 and Ndufa9 and Ndufb5 and Ndufa11 and Ndufs4 and Ndufb7 and mt-Nd2 and Ndufa2 and Ndufa8 and Ndufb2 and Gm4459 and Ndufv3 and mt-Nd1 and mt-Nd5 and Ndufv2) or (Ndufb9 and Ndufs2 and Ndufs1 and Ndufa12 and Ndufa6 and Ndufb3 and 4710 and Ndufs6 and Ndufa3 and Ndufc2 and Ndufs7 and Ndufa1 and Ndufs8 and Ndufb6 and Ndufc1 and Ndufv3 and Ndufa10 and Ndufs5 and mt-Nd3 and Ndufb10 and Ndufs3 and Tusc3 and 4541 and mt-Nd4l and 4707 and Ndufa7 and Ndufv1 and Ndufa5 and mt-Nd4 and Coxfa4 and Ndufa13 and Ndufb8 and Ndufa9 and Ndufa11 and Ndufb5 and Ndufs4 and Ndufb7 and mt-Nd2 and Ndufa2 and Ndufa8 and Ndufb2 and mt-Nd1 and Gm4459 and Ndufv2 and mt-Nd5) or (Ndufb9 and Ndufs2 and Ndufs1 and Ndufa12 and Ndufa6 and Ndufb3 and 4710 and Ndufs6 and Ndufa3 and Ndufc2 and Ndufa1 and Ndufs7 and Ndufs8 and Tusc3 and Ndufc1 and Ndufv3 and Ndufa10 and Ndufs5 and Ndufb10 and mt-Nd3 and Ndufs3 and 4541 and Ndufb6 and mt-Nd4l and 4707 and Ndufa7 and Ndufa5 and Ndufv1 and mt-Nd4 and Coxfa4 and Ndufa13 and Ndufb8 and Ndufa9 and Ndufa11 and Ndufb5 and Ndufs4 and mt-Nd2 and Ndufb7 and Ndufa2 and Ndufa8 and Ndufb2 and Gm4459 and mt-Nd1 and mt-Nd5 and Ndufv2) or (Ndufb9 and Ndufs2 and Ndufs1 and Ndufa6 and Ndufa12 and Ndufb3 and 4710 and Ndufs6 and Ndufc2 and Ndufa3 and Ndufs7 and Ndufa1 and Ndufs8 and Tusc3 and Ndufb6 and Ndufc1 and Ndufa10 and Ndufs5 and Ndufb10 and mt-Nd3 and Ndufs3 and 4541 and mt-Nd4l and 4707 and Ndufa7 and Ndufa5 and Ndufv1 and mt-Nd4 and Coxfa4 and Ndufa13 and Ndufb8 and Ndufa9 and Ndufb5 and Ndufa11 and Ndufs4 and mt-Nd2 and Ndufb7 and Ndufa2 and Ndufa8 and Ndufb2 and Gm4459 and Ndufv3 and mt-Nd1 and mt-Nd5 and Ndufv2) or (Ndufb9 and Ndufs2 and Ndufs1 and Ndufa6 and Ndufa12 and Ndufb3 and 4710 and Ndufs6 and Ndufc2 and Ndufa3 and Ndufs7 and Ndufa1 and Ndufs8 and Ndufc1 and Ndufa10 and Ndufs5 and mt-Nd3 and Ndufb10 and Ndufs3 and Tusc3 and 4541 and Ndufb6 and mt-Nd4l and 4707 and Ndufa7 and Ndufv1 and Ndufa5 and mt-Nd4 and Coxfa4 and Ndufa13 and Ndufb8 and Ndufa9 and Ndufb5 and Ndufa11 and Ndufs4 and Ndufb7 and mt-Nd2 and Ndufa2 and Ndufa8 and Ndufb2 and Gm4459 and mt-Nd1 and Ndufv3 and mt-Nd5 and Ndufv2) or (Ndufb9 and Ndufs2 and Ndufs1 and Ndufa6 and Ndufa12 and Ndufb3 and 4710 and Ndufs6 and Ndufc2 and Ndufa3 and Ndufa1 and Ndufs7 and Ndufs8 and Tusc3 and Ndufb6 and Ndufc1 and Ndufv3 and Ndufa10 and Ndufs5 and Ndufb10 and mt-Nd3 and Ndufs3 and 4541 and mt-Nd4l and 4707 and Ndufa7 and Ndufa5 and Ndufv1 and mt-Nd4 and Coxfa4 and Ndufa13 and Ndufb8 and Ndufa9 and Ndufb5 and Ndufa11 and Ndufs4 and Ndufb7 and mt-Nd2 and Ndufa2 and Ndufa8 and Ndufb2 and Gm4459 and mt-Nd1 and mt-Nd5 and Ndufv2)

4. Inorganic diphosphatase, EC 3.6.1.1
   H2O + Diphosphate -> H+ + 2 Phosphate  (cytosol)
   Genes: Ppa1

5. Inorganic diphosphatase, EC 3.6.1.1
   H2O + Diphosphate -> H+ + 2 Phosphate  (mitochondria)
   Genes: Ppa2 or Ppa2 or Ppa2 or Ppa2

Subsystem: Oxidative Phosphorylation